Canto-Encalada2022-FBA of simultaneous degradation of ammonia and pollutants (BioModels BIOMD0000001061): Inositol phosphate metabolism
Organism: Nitrosomonas europaea
2 reactions and 3 genes.
The model assigns no subsystems; reactions are grouped by the KEGG pathway of their KEGG reaction, so a group may be only a fragment of its pathway.

reaction | equation | compartment | EC | gene rule | PMID
TPI: Triose-phosphate isomerase | Dihydroxyacetone phosphate <-> Glyceraldehyde 3-phosphate | cytosol | 5.3.1.1 | ALW85_RS09265 | -
MI1PP: Myo-inositol 1-phosphatase | H2O + 1D-myo-Inositol 1-phosphate -> Phosphate + Myo-Inositol | cytosol | 3.1.3.25 | ALW85_RS04080 or ALW85_RS10165 | -